PPP3CB (protein phosphatase 3 catalytic subunit beta)
Homo sapiens, DEPOD

Protein substrates and sites (28):
- BAD (BCL2 associated agonist of cell death): Ser-75, Ser-99 in Q92934; Thr-117 in Q61337 RSRHSsYPAGT, RGRSRsAPPNL, SYPAGtEEDEG (in vitro and in vivo); PMID 10195903, 22820750
- CANX (calnexin): (in vivo); PMID 20700529
- CRYAA (crystallin alpha A): (in vitro); PMID 2548498
- CSNK1E (casein kinase 1 epsilon): (in vitro); PMID 9430669
- DNM1 (dynamin 1): Ser-778 RSPTSsPTPQR (in vitro); PMID 8052858, 20496096
- DNM1L (dynamin 1L): Ser-637 VARKLsAREQR (in vivo); PMID 18838687, 17721437
- DNM2 (dynamin 2): Ser-764 NTSSHsPTPQR (in vitro and in vivo); PMID 20496096
- ELK1 (ETS transcription factor ELK1): Ser-383 FWSTLsPIAPR (in vitro); PMID 10329725
- FLNA (filamin A): Ser-2152 RRRAPsVANVG (in vitro and in vivo); PMID 16442073
- GAD1 (glutamate decarboxylase 1): Thr-91 ARFRRtETDFS (in vitro); PMID 7896780, 15147202
- GAD2 (glutamate decarboxylase 2): (in vitro); PMID 15147202
- GSK3B (glycogen synthase kinase 3 beta): Ser-9 RPRTTsFAESC (in vitro); PMID 19659461
- HSPB1 (heat shock protein family B (small) member 1): (in vitro); PMID 7510704
- JUN (Jun proto-oncogene, AP-1 transcription factor subunit): Ser-243 ETPPLsPIDME (in vitro); PMID 17215518
- KSR2 (kinase suppressor of ras 2): Ser-198, Thr-291, Ser-314 THLSQsPRVQT, LKPPGtPPPSS, LHRSKsHEFQL (in vivo); PMID 19560418
- LASP1 (LIM and SH3 protein 1): Ser-146 PERRDsQDGSS (in vitro and in vivo); PMID 22665060
- MAPT (microtubule associated protein tau): Ser-199, Ser-202, Thr-205, Thr-212, Ser-214, Ser-235, Ser-262, Ser-396, Ser-404, Ser-409 in Isoform Tau-F (Tau-4) RSGYSsPGSPG, YSSPGsPGTPG, PGSPGtPGSRS, GSRSRtPSLPT, RSRTPsLPTPP, RTPPKsPSSAK, KSKIGsTENLK, EIVYKsPVVSG, VSGDTsPRHLS, SPRHLsNVSST (in vitro); PMID 16262633, 15959850, 9660947
- NEFH (neurofilament heavy chain): (in vitro); PMID 20031277
- NFATC2 (nuclear factor of activated T cells 2): five serines of Ser-168, Ser-171, Ser-172, Ser-174, Ser-175, Ser-177, and Ser-180; Ser-213, Ser-217, Ser-221, Ser-268, Ser-274, Ser-276, Ser-280, Ser-326 in isoform C (in vitro and in vivo); PMID 9660947, 11030334
- NFKBIA (NFKB inhibitor alpha): Ser-32 DDRHDsGLDSM (in vitro); PMID 10973957
- PPP1R1A (protein phosphatase 1 regulatory inhibitor subunit 1A): Ser-67 STLSMsPRQRK (in vitro and in vivo); PMID 11278334
- PPP1R1B (protein phosphatase 1 regulatory inhibitor subunit 1B): Thr-34 RRRRPtPAMLF (in vitro); PMID 12065642, 10217279
- PRKAR2A (protein kinase cAMP-dependent type II regulatory subunit alpha): (in vitro); PMID 9660947
- RCAN1 (regulator of calcineurin 1): Ser-108 KQFLIsPPASP (in vitro); PMID 12063245
- SLC10A1 (solute carrier family 10 member 1): (in vitro); PMID 12065290
- SSH1 (slingshot protein phosphatase 1): (in vitro); PMID 15671020
- TFEB (transcription factor EB): Ser-142, Ser211 NSAPNsPMAML; GVTSSsCPADL (in vitro and in vivo); PMID 25720963
- VASP (vasodilator stimulated phosphoprotein): (in vitro); PMID 7656973
